Model of the AhR signaling pathway
Aryl hydrocarbon receptor pathway: Role, regulation and intervention in atherosclerosis therapy. Kaixi Zhu, et al. Mol Med Rep. 2019 Dec;20(6):4763-4773. PMC6854528, F2

Model of the AhR signaling pathway. Upon binding to a ligand, the AhR is activated and enters the nucleus, where it binds to ARNT on AhRE and promotes transcription of downstream genes including CYP1A1 and IL-1. AhR, aryl hydrocarbon receptor; ARNT, aryl hydrocarbon receptor nuclear translocator; AhRE, aryl hydrocarbon response element; CYP1A1, cytochrome P450 family 1 subfamily A member 1; IL-1, interleukin 1; XAP2, aryl hydrocarbon receptor interacting protein; AHRR, aryl-hydrocarbon receptor repressor; IL-11, interleukin 17; Hsp90, heat shock protein 90; p23, prostaglandin E synthase 3.

Candidate Homo sapiens genes, from OCR of the figure and alias matching: AHR, ARNT, CYP1A1, AHRR, C3
Candidate Mus musculus genes, from OCR of the figure and alias matching: Ahr, Arnt, Cyp1a1, Ahrr, C3
